A KEGG ortholog group

Functional classification:
  KEGG Orthology (KO) > Brite Hierarchies > Protein families: metabolism > Lipopolysaccharide biosynthesis proteins
  Enzymes > 2. Transferases > 2.4  Glycosyltransferases > 2.4.1  Hexosyltransferases > 2.4.1.348  N-acetyl-alpha-D-glucosaminyl-diphospho-ditrans,octacis-undecaprenol 3-alpha-mannosyltransferase
  Lipopolysaccharide biosynthesis proteins > O-antigen repeat unit

The ortholog described above: O-antigen biosynthesis alpha-1,3-mannosyltransferase
KEGG ortholog K12995
Symbol: wbdC, mtfC
EC: 2.4.1.348, 2.4.1.-

Cross-references:
  COG: COG0438
  CAZy: GT4

References:
  Kido N et al. Expression of the O9 polysaccharide of Escherichia coli: sequencing of the E. coli O9 rfb gene cluster, characterization of mannosyl transferases, and evidence for an ATP-binding cassette transport system. J Bacteriol 177:2178-87 (1995) PMID:7536735
  Rocchetta HL et al. Three rhamnosyltransferases responsible for assembly of the A-band D-rhamnan polysaccharide in Pseudomonas aeruginosa: a fourth transferase, WbpL, is required for the initiation of both A-band and B-band lipopolysaccharide synthesis. Mol Microbiol 28:1103-19 (1998) PMID:9680202
